Nitric Oxide (part 2 of 3)
Homo sapiens, Comparative Toxicogenomics Database, MeSH D009569

- [N-(3-(aminomethyl)benzyl)acetamidine results in decreased activity of NOS2 protein] inhibits the reaction [Fluvastatin results in increased abundance of Nitric Oxide] (PMID 24964743)
- Nicotine promotes the reaction [NOS2 protein results in increased abundance of Nitric Oxide] (PMID 16927020)
- [Nitroprusside results in increased expression of NOS2 protein] which results in increased chemical synthesis of Nitric Oxide (PMID 17067557, 18507870)
- NOS2 promoter polymorphism affects the abundance of Nitric Oxide (PMID 26714306)
- NOS2 protein results in increased abundance of Nitric Oxide (PMID 9288130, 9706149)
- NOS2 protein results in increased chemical synthesis of Nitric Oxide (PMID 10450786, 25766886)
- [[Particulate Matter results in increased abundance of Ammonium Compounds] which results in decreased methylation of NOS2 promoter] which results in increased abundance of Nitric Oxide (PMID 26372312)
- [[Particulate Matter results in increased abundance of Carbon] which results in decreased methylation of NOS2 promoter] which results in increased abundance of Nitric Oxide (PMID 26372312)
- [[Particulate Matter results in increased abundance of Nitrates] which results in decreased methylation of NOS2 promoter] which results in increased abundance of Nitric Oxide (PMID 26372312)
- Peptides inhibits the reaction [[Lipopolysaccharides results in increased expression of NOS2 protein] which results in increased abundance of Nitric Oxide] (PMID 20004183)
- pyrazolanthrone inhibits the reaction [[Lipopolysaccharides results in increased expression of NOS2 protein] which results in increased chemical synthesis of Nitric Oxide] (PMID 18507870)
- pyrazolanthrone inhibits the reaction [[Nitroprusside results in increased expression of NOS2 protein] which results in increased chemical synthesis of Nitric Oxide] (PMID 18507870)
- [Raloxifene Hydrochloride results in decreased expression of NOS2 protein] which results in decreased chemical synthesis of Nitric Oxide (PMID 20888885)
- [Resveratrol results in decreased expression of NOS2 protein] which results in decreased abundance of Nitric Oxide (PMID 12060119, 22251620)
- Tacrolimus inhibits the reaction [[Lipopolysaccharides results in increased expression of NOS2 protein] which results in increased chemical synthesis of Nitric Oxide] (PMID 12144947)
- [Tobacco Smoke Pollution results in increased expression of and results in increased activity of NOS2 protein] which results in increased abundance of Nitric Oxide (PMID 36049621)
- [Trichloroethylene results in increased activity of NOS2 protein] which results in increased chemical synthesis of Nitric Oxide (PMID 17719164)
- [Vehicle Emissions results in increased abundance of Air Pollutants] inhibits the reaction [NOS2 promoter polymorphism affects the abundance of Nitric Oxide] (PMID 26714306)
- XDH protein promotes the reaction [[Raloxifene Hydrochloride results in decreased expression of NOS2 protein] which results in decreased chemical synthesis of Nitric Oxide] (PMID 20888885)
- NOS2A protein results in increased chemical synthesis of Nitric Oxide (PMID 17306764)
- 1,2-bis(2-aminophenoxy)ethane N,N,N',N'-tetraacetic acid acetoxymethyl ester inhibits the reaction [[puerarin results in increased phosphorylation of NOS3 protein] which results in increased abundance of Nitric Oxide] (PMID 21884717)
- 2-(4-morpholinyl)-8-phenyl-4H-1-benzopyran-4-one inhibits the reaction [[puerarin results in increased phosphorylation of NOS3 protein] which results in increased abundance of Nitric Oxide] (PMID 21884717)
- 2-(4-morpholinyl)-8-phenyl-4H-1-benzopyran-4-one inhibits the reaction [[Resveratrol results in increased phosphorylation of and results in increased activity of NOS3 protein] which results in increased abundance of Nitric Oxide] (PMID 22314268)
- 2-(4-morpholinyl)-8-phenyl-4H-1-benzopyran-4-one inhibits the reaction [Rosiglitazone inhibits the reaction [[Glucose results in decreased phosphorylation of NOS3 protein] which results in increased abundance of Nitric Oxide]] (PMID 19767878)
- Amiodarone promotes the reaction [NOS3 protein results in increased chemical synthesis of Nitric Oxide] (PMID 16479044)
- desethylamiodarone promotes the reaction [NOS3 protein results in increased chemical synthesis of Nitric Oxide] (PMID 16479044)
- [Estradiol results in increased phosphorylation of and results in increased activity of NOS3 protein] which results in increased chemical synthesis of Nitric Oxide (PMID 18296501)
- Fulvestrant inhibits the reaction [[puerarin results in increased phosphorylation of NOS3 protein] which results in increased abundance of Nitric Oxide] (PMID 21884717)
- [Glucose results in decreased phosphorylation of NOS3 protein] which results in increased abundance of Nitric Oxide (PMID 19767878)
- [Glycochenodeoxycholic Acid results in decreased expression of NOS3 protein] which results in decreased abundance of Nitric Oxide (PMID 20020783)
- [Hydrogen Peroxide results in decreased activity of NOS3 protein] which results in decreased chemical synthesis of Nitric Oxide (PMID 22358095)
- [Hydrogen Peroxide results in decreased expression of NOS3 protein] which results in decreased secretion of Nitric Oxide (PMID 20562903)
- icariin promotes the reaction [NOS3 protein results in increased chemical synthesis of Nitric Oxide] (PMID 17499557)
- Nifedipine inhibits the reaction [[Hydrogen Peroxide results in decreased expression of NOS3 protein] which results in decreased secretion of Nitric Oxide] (PMID 20562903)
- Nifedipine promotes the reaction [Simvastatin inhibits the reaction [[Hydrogen Peroxide results in decreased expression of NOS3 protein] which results in decreased secretion of Nitric Oxide]] (PMID 20562903)
- NOS3 gene mutant form results in decreased chemical synthesis of Nitric Oxide (PMID 11740345)
- NOS3 protein affects the chemical synthesis of Nitric Oxide (PMID 19696404)
- [NOS3 protein polymorphism results in decreased chemical synthesis of Nitric Oxide] which affects the expression of RCN1 protein (PMID 19320461)
- [NOS3 protein polymorphism results in decreased chemical synthesis of Nitric Oxide] which affects the expression of TXNDC5 protein (PMID 19320461)
- [NOS3 protein polymorphism results in decreased chemical synthesis of Nitric Oxide] which results in increased expression of SOD2 mRNA (PMID 19320461)
- [NOS3 protein polymorphism results in decreased chemical synthesis of Nitric Oxide] which results in increased expression of SOD2 protein (PMID 19320461)
- NOS3 protein results in increased abundance of Nitric Oxide (PMID 19011239)
- NOS3 protein results in increased chemical synthesis of Nitric Oxide (PMID 16479044, 17499557, 18556569)
- NOX5 protein promotes the reaction [NOS3 protein results in increased chemical synthesis of Nitric Oxide] (PMID 18556569)
- [Orotic Acid inhibits the reaction [Metformin results in increased phosphorylation of NOS3 protein]] which results in decreased abundance of Nitric Oxide (PMID 25601987)
- [puerarin results in increased phosphorylation of NOS3 protein] which results in increased abundance of Nitric Oxide (PMID 21884717)
- Resveratrol inhibits the reaction [[Hydrogen Peroxide results in decreased activity of NOS3 protein] which results in decreased chemical synthesis of Nitric Oxide] (PMID 22358095)
- [Resveratrol results in increased activity of NOS3 protein] which results in increased chemical synthesis of Nitric Oxide (PMID 12270858, 18716157)
- [[Resveratrol results in increased activity of PPARA protein] which results in increased expression of NOS3 protein] which results in increased chemical synthesis of Nitric Oxide (PMID 21791144)
- [Resveratrol results in increased expression of NOS3 protein] which results in increased chemical synthesis of Nitric Oxide (PMID 21791144)
- [Resveratrol results in increased phosphorylation of and results in increased activity of NOS3 protein] which results in increased abundance of Nitric Oxide (PMID 22314268)
- [Resveratrol results in increased phosphorylation of and results in increased activity of NOS3 protein] which results in increased chemical synthesis of Nitric Oxide (PMID 18296501)
- Rosiglitazone inhibits the reaction [[Glucose results in decreased phosphorylation of NOS3 protein] which results in increased abundance of Nitric Oxide] (PMID 19767878)
- Simvastatin inhibits the reaction [[Hydrogen Peroxide results in decreased expression of NOS3 protein] which results in decreased secretion of Nitric Oxide] (PMID 20562903)
- Simvastatin promotes the reaction [Nifedipine inhibits the reaction [[Hydrogen Peroxide results in decreased expression of NOS3 protein] which results in decreased secretion of Nitric Oxide]] (PMID 20562903)
- SOD1 protein inhibits the reaction [Nitric Oxide results in decreased activity of NOS3 protein] (PMID 12489993)
- Stilbenes inhibits the reaction [[Hydrogen Peroxide results in decreased activity of NOS3 protein] which results in decreased chemical synthesis of Nitric Oxide] (PMID 22358095)
- Tretinoin promotes the reaction [NOS3 protein results in increased chemical synthesis of Nitric Oxide] (PMID 16043647)
- [Trichloroethylene results in increased activity of NOS3 protein] which results in increased chemical synthesis of Nitric Oxide (PMID 17719164)
- U 0126 inhibits the reaction [[Resveratrol results in increased phosphorylation of and results in increased activity of NOS3 protein] which results in increased abundance of Nitric Oxide] (PMID 22314268)
- W 7 inhibits the reaction [[puerarin results in increased phosphorylation of NOS3 protein] which results in increased abundance of Nitric Oxide] (PMID 21884717)
- Wortmannin inhibits the reaction [Rosiglitazone inhibits the reaction [[Glucose results in decreased phosphorylation of NOS3 protein] which results in increased abundance of Nitric Oxide]] (PMID 19767878)
- [ginsenoside Re results in increased activity of NR3C1 protein] which results in increased abundance of Nitric Oxide (PMID 17490654)
- [Rosiglitazone binds to and affects the activity of PPARG protein] which results in increased abundance of Nitric Oxide (PMID 16527820)
- PRKAA1 protein affects the reaction [Fenofibrate results in increased abundance of Nitric Oxide] (PMID 20580385)
- 2-mercaptomethyl-3-guanidinoethylthiopropionic acid inhibits the reaction [[PRL co-treated with furylacryloylalanylarginine co-treated with Testosterone] results in increased abundance of Nitric Oxide] (PMID 21688280)
- [PRL co-treated with furylacryloylalanylarginine co-treated with Testosterone] results in increased abundance of Nitric Oxide (PMID 21688280)
- [PRL co-treated with furylacryloylalanylarginine] results in increased abundance of Nitric Oxide (PMID 21688280)
- [Resveratrol results in decreased activity of RPS6KB1 protein] which results in increased abundance of Nitric Oxide (PMID 21544240)
- [Sirolimus results in decreased activity of RPS6KB1 protein] which results in increased abundance of Nitric Oxide (PMID 21544240)
- SLC7A7 protein results in decreased abundance of Nitric Oxide (PMID 11544277)
- [Maneb promotes the reaction [SNCA gene mutant form results in increased susceptibility to Paraquat]] which results in increased abundance of Nitric Oxide (PMID 24290359)
- [Paraquat promotes the reaction [SNCA gene mutant form results in increased susceptibility to Maneb]] which results in increased abundance of Nitric Oxide (PMID 24290359)
- SOD1 protein inhibits the reaction [Nitric Oxide results in increased abundance of Peroxynitrous Acid] (PMID 12489993)
- SOD1 protein inhibits the reaction [[spermine nitric oxide complex results in increased abundance of Nitric Oxide] which results in increased abundance of Superoxides] (PMID 12489993)
- SOD2 protein affects the abundance of Nitric Oxide (PMID 20110409)
- SOD2 protein results in decreased abundance of Nitric Oxide (PMID 23964924)
- 2-(4-morpholinyl)-8-phenyl-4H-1-benzopyran-4-one promotes the reaction [rhodojaponin II inhibits the reaction [TNF protein results in increased secretion of Nitric Oxide]] (PMID 32613688)
- Acetylcysteine inhibits the reaction [TNF results in increased abundance of Nitric Oxide] (PMID 17026986)
- Alginic Acid inhibits the reaction [TNF protein results in increased abundance of Nitric Oxide] (PMID 12723939)
- allicin inhibits the reaction [TNF protein results in increased abundance of Nitric Oxide] (PMID 12723939)
- Ascorbic Acid inhibits the reaction [TNF protein results in increased abundance of Nitric Oxide] (PMID 12723939)
- Dactinomycin inhibits the reaction [TNF results in increased abundance of Nitric Oxide] (PMID 16492401)
- ethyl 6-(N-(2-chloro-4-fluorophenyl)sulfamoyl)cyclohex-1-ene-1-carboxylate promotes the reaction [rhodojaponin II inhibits the reaction [TNF protein results in increased secretion of Nitric Oxide]] (PMID 32613688)
- martentoxin, Buthus martensi inhibits the reaction [TNF protein results in increased abundance of Nitric Oxide] (PMID 24086172)
- N,N-diacetylcystine inhibits the reaction [TNF protein results in decreased abundance of Nitric Oxide] (PMID 17157857)
- pyrrolidine dithiocarbamic acid promotes the reaction [rhodojaponin II inhibits the reaction [TNF protein results in increased secretion of Nitric Oxide]] (PMID 32613688)
- rhodojaponin II inhibits the reaction [TNF protein results in increased secretion of Nitric Oxide] (PMID 32613688)
- TNF protein results in decreased abundance of Nitric Oxide (PMID 17157857)
- TNF protein results in increased abundance of Nitric Oxide (PMID 12723939, 24086172)
- TNF protein results in increased secretion of Nitric Oxide (PMID 32613688)
- TNF results in increased abundance of Nitric Oxide (PMID 16492401, 17026986)
- 2-(4-morpholinyl)-8-phenyl-4H-1-benzopyran-4-one inhibits the reaction [Nitric Oxide results in increased phosphorylation of TP53 protein] (PMID 16024610)
- Caffeine inhibits the reaction [Nitric Oxide results in increased phosphorylation of TP53 protein] (PMID 16024610)
- [Nitric Oxide Donors results in increased abundance of Nitric Oxide] which results in increased expression of TP53 protein (PMID 10608825)
- TP53 protein affects the susceptibility to Nitric Oxide (PMID 16024610)
- Wortmannin inhibits the reaction [Nitric Oxide results in increased phosphorylation of TP53 protein] (PMID 16024610)

Effects on cell and tissue processes:
- Nitric Oxide results in decreased anoikis, in Lung, Cell Line, Tumor (PMID 19706615)
- [Nitric Oxide results in decreased expression of CDH1 mRNA] which results in increased anoikis, in Stomach, Cell Line, Tumor (PMID 20179380)
- [Nitric Oxide results in increased activity of CASP3 protein] which results in increased anoikis, in Stomach, Cell Line, Tumor (PMID 20179380)
- Nitric Oxide results in increased anoikis, in Stomach, Cell Line, Tumor (PMID 20179380)
- IL1B protein inhibits the reaction [[spermine nitric oxide complex results in increased abundance of Nitric Oxide] which results in increased apoptotic DNA fragmentation], in Kidney Glomerulus, Mesangial Cells, Cells, Cultured (PMID 8982730)
- Nitric Oxide inhibits the reaction [Oxygen deficiency results in increased apoptotic DNA fragmentation], in HT29 Cells (PMID 10356289)
- [NOS2 protein results in increased abundance of Nitric Oxide] inhibits the reaction [Lipopolysaccharides results in increased apoptotic DNA fragmentation], in Pulmonary Artery, Endothelial Cells, Cells, Cultured (PMID 9755104)
- [S-Nitrosoglutathione results in increased abundance of Nitric Oxide] which results in increased apoptotic DNA fragmentation, in Megakaryocytes, Cell Line (PMID 10828028)
- [S-Nitroso-N-Acetylpenicillamine results in increased abundance of Nitric Oxide] inhibits the reaction [Etoposide results in increased apoptotic DNA fragmentation], in Jurkat Cells (PMID 10811113)
- [S-Nitroso-N-Acetylpenicillamine results in increased abundance of Nitric Oxide] inhibits the reaction [N-caproylsphingosine results in increased apoptotic DNA fragmentation], in Jurkat Cells (PMID 10811113)
- [1,2-Dihydroxybenzene-3,5-Disulfonic Acid Disodium Salt results in decreased activity of Superoxides] inhibits the reaction [Nitric Oxide results in increased apoptotic process], in Megakaryocytes, Cell Line (PMID 10828028)
- [1,2-Dihydroxybenzene-3,5-Disulfonic Acid Disodium Salt results in decreased activity of Superoxides] inhibits the reaction [[S-Nitrosoglutathione results in increased abundance of Nitric Oxide] which results in increased apoptotic process], in Megakaryocytes, Cell Line (PMID 10828028)
- [CAT protein results in decreased activity of Superoxides] inhibits the reaction [Nitric Oxide results in increased apoptotic process], in Megakaryocytes, Cell Line (PMID 10828028)
- [Fluorouracil results in increased apoptotic process] which results in increased abundance of Nitric Oxide, in Liver, Cell Line, Tumor (PMID 12150722)
- [GEA 3162 results in increased abundance of Nitric Oxide] inhibits the reaction [Lipopolysaccharides results in decreased apoptotic process], in Neutrophils, Cells, Cultured (PMID 9801076)
- [GEA 3162 results in increased abundance of Nitric Oxide] which results in increased apoptotic process, in Neutrophils, Cells, Cultured (PMID 9801076)
- Glucose inhibits the reaction [[S-Nitrosoglutathione results in increased abundance of Nitric Oxide] inhibits the reaction [Camptothecin results in increased apoptotic process]], in Jurkat Cells (PMID 10222263)
- Glucose inhibits the reaction [[S-Nitrosoglutathione results in increased abundance of Nitric Oxide] inhibits the reaction [Cycloheximide results in increased apoptotic process]], in Jurkat Cells (PMID 10222263)
- Glucose inhibits the reaction [[S-Nitrosoglutathione results in increased abundance of Nitric Oxide] inhibits the reaction [Dactinomycin results in increased apoptotic process]], in Jurkat Cells (PMID 10222263)
- Glucose inhibits the reaction [[S-Nitrosoglutathione results in increased abundance of Nitric Oxide] inhibits the reaction [FAS protein results in increased apoptotic process]], in Jurkat Cells (PMID 10222263)
- Glucose inhibits the reaction [[S-Nitrosoglutathione results in increased abundance of Nitric Oxide] inhibits the reaction [Staurosporine results in increased apoptotic process]], in Jurkat Cells (PMID 10222263)
- Glucose inhibits the reaction [[S-Nitroso-N-Acetylpenicillamine results in increased abundance of Nitric Oxide] inhibits the reaction [Camptothecin results in increased apoptotic process]], in Jurkat Cells (PMID 10222263)
- Glucose inhibits the reaction [[S-Nitroso-N-Acetylpenicillamine results in increased abundance of Nitric Oxide] inhibits the reaction [Cycloheximide results in increased apoptotic process]], in Jurkat Cells (PMID 10222263)
- Glucose inhibits the reaction [[S-Nitroso-N-Acetylpenicillamine results in increased abundance of Nitric Oxide] inhibits the reaction [Dactinomycin results in increased apoptotic process]], in Jurkat Cells (PMID 10222263)
- Glucose inhibits the reaction [[S-Nitroso-N-Acetylpenicillamine results in increased abundance of Nitric Oxide] inhibits the reaction [FAS protein results in increased apoptotic process]], in Jurkat Cells (PMID 10222263)
- Glucose inhibits the reaction [[S-Nitroso-N-Acetylpenicillamine results in increased abundance of Nitric Oxide] inhibits the reaction [Staurosporine results in increased apoptotic process]], in Jurkat Cells (PMID 10222263)
- IL1B protein inhibits the reaction [[spermine nitric oxide complex results in increased abundance of Nitric Oxide] which results in increased apoptotic process], in Kidney Glomerulus, Mesangial Cells, Cells, Cultured (PMID 8982730)
- [Indomethacin results in decreased activity of Superoxides] inhibits the reaction [Nitric Oxide results in increased apoptotic process], in Megakaryocytes, Cell Line (PMID 10828028)
- Nitric Oxide affects apoptotic process, in Gastrin-Secreting Cells (PMID 10700044)
- Nitric Oxide affects the reaction [Cyclosporine results in increased apoptotic process], in Kidney, Cells, Cultured (PMID 10760090)
- Nitric Oxide affects the reaction [Morphine results in increased apoptotic process], in Umbilical Veins, Endothelial Cells, Cells, Cultured (PMID 19070643)
- Nitric Oxide affects the reaction [Nicotine inhibits the reaction [Staurosporine results in increased apoptotic process]], in Gingiva, Fibroblasts, Cells, Cultured (PMID 16927020)
- Nitric Oxide affects the reaction [Paclitaxel results in increased apoptotic process], in U937 Cells (PMID 9766754)
- Nitric Oxide inhibits the reaction [Oxygen deficiency results in increased apoptotic process], in HT29 Cells (PMID 10356289)
- Nitric Oxide results in decreased apoptotic process, in Human Umbilical Vein Endothelial Cells (PMID 10073970, 9441900)
- [Nitric Oxide results in decreased secretion of CYCS protein] which results in decreased apoptotic process, in HT29 Cells (PMID 10356289)
- Nitric Oxide results in increased apoptotic process, in Megakaryocytes, Cell Line (PMID 10828028)
- Nitric Oxide results in increased apoptotic process, in Corpus Luteum (PMID 10908276)
- [Nitroprusside results in increased abundance of Nitric Oxide] inhibits the reaction [Glucose results in increased apoptotic process], in Human Umbilical Vein Endothelial Cells (PMID 10502298)
- [Nitroprusside results in increased abundance of Nitric Oxide] inhibits the reaction [Staurosporine results in increased apoptotic process], in Gingiva, Fibroblasts, Cells, Cultured (PMID 16927020)
- [Nitroprusside results in increased abundance of Nitric Oxide] which affects apoptotic process, in Breast, Cell Line, Tumor (PMID 10608825)
- [Nitroprusside results in increased abundance of Nitric Oxide] which results in decreased apoptotic process, in Human Umbilical Vein Endothelial Cells (PMID 10904017)
- [NOS2 protein results in increased abundance of Nitric Oxide] inhibits the reaction [Lipopolysaccharides results in increased apoptotic process], in Arteries, Endothelial Cells, Cells, Cultured (PMID 9288130)
- [NOS2 protein results in increased abundance of Nitric Oxide] inhibits the reaction [Lipopolysaccharides results in increased apoptotic process], in Pulmonary Artery, Endothelial Cells, Cells, Cultured (PMID 9755104)
- [NOS2 protein results in increased abundance of Nitric Oxide] which results in increased apoptotic process, in Epidermis (PMID 10620138)
- [Oxypurinol results in decreased activity of Superoxides] inhibits the reaction [Nitric Oxide results in increased apoptotic process], in Megakaryocytes, Cell Line (PMID 10828028)
- Peroxynitrous Acid promotes the reaction [Nitric Oxide results in increased apoptotic process], in Megakaryocytes, Cell Line (PMID 10828028)
- [S-Nitrosoglutathione results in increased abundance of Nitric Oxide] inhibits the reaction [Camptothecin results in increased apoptotic process], in Jurkat Cells (PMID 10222263)
- [S-Nitrosoglutathione results in increased abundance of Nitric Oxide] inhibits the reaction [Cycloheximide results in increased apoptotic process], in Jurkat Cells (PMID 10222263)
- [S-Nitrosoglutathione results in increased abundance of Nitric Oxide] inhibits the reaction [Dactinomycin results in increased apoptotic process], in Jurkat Cells (PMID 10222263)
- [S-Nitrosoglutathione results in increased abundance of Nitric Oxide] inhibits the reaction [FAS protein results in increased apoptotic process], in Jurkat Cells (PMID 10222263)
- [S-Nitrosoglutathione results in increased abundance of Nitric Oxide] inhibits the reaction [Staurosporine results in increased apoptotic process], in Jurkat Cells (PMID 10222263)
- [S-Nitrosoglutathione results in increased abundance of Nitric Oxide] which results in increased apoptotic process, in Megakaryocytes, Cell Line (PMID 10828028)
- [S-Nitroso-N-Acetylpenicillamine results in increased abundance of Nitric Oxide] inhibits the reaction [Camptothecin results in increased apoptotic process], in Jurkat Cells (PMID 10222263)
- [S-Nitroso-N-Acetylpenicillamine results in increased abundance of Nitric Oxide] inhibits the reaction [Cycloheximide results in increased apoptotic process], in Jurkat Cells (PMID 10222263)
- [S-Nitroso-N-Acetylpenicillamine results in increased abundance of Nitric Oxide] inhibits the reaction [Dactinomycin results in increased apoptotic process], in Jurkat Cells (PMID 10222263)
- [S-Nitroso-N-Acetylpenicillamine results in increased abundance of Nitric Oxide] inhibits the reaction [Etoposide results in increased apoptotic process], in Jurkat Cells (PMID 10811113)
- [S-Nitroso-N-Acetylpenicillamine results in increased abundance of Nitric Oxide] inhibits the reaction [FAS protein results in increased apoptotic process], in Jurkat Cells (PMID 10222263)
- [S-Nitroso-N-Acetylpenicillamine results in increased abundance of Nitric Oxide] inhibits the reaction [N-caproylsphingosine results in increased apoptotic process], in Jurkat Cells (PMID 10811113)
- [S-Nitroso-N-Acetylpenicillamine results in increased abundance of Nitric Oxide] inhibits the reaction [Staurosporine results in increased apoptotic process], in Jurkat Cells (PMID 10222263)
- [S-Nitroso-N-Acetylpenicillamine results in increased abundance of Nitric Oxide] which results in increased apoptotic process, in Human Umbilical Vein Endothelial Cells (PMID 9738946)
- Nitric Oxide results in increased cell death, in Spleen, Cell Line (PMID 28454271)
- [Hydrogen Peroxide affects cellular response to oxidative stress] which results in increased abundance of Nitric Oxide, in Skin, Fibroblasts, Cells, Cultured (PMID 35759867)
- inotodiol inhibits the reaction [[Hydrogen Peroxide affects cellular response to oxidative stress] which results in increased abundance of Nitric Oxide], in Skin, Fibroblasts, Cells, Cultured (PMID 35759867)
- Nitric Oxide results in decreased cellular senescence, in Human Umbilical Vein Endothelial Cells, Cells, Cultured (PMID 17075048)
- [Rotenone results in increased detection of oxidative stress] which results in increased abundance of Nitric Oxide, in Dermis, Fibroblasts, Cell Line (PMID 37394047)
- Nitric Oxide results in decreased flagellated sperm motility, in Semen (PMID 29983398)
- Nitric Oxide affects gene expression, in Blood (PMID 29114965)
